MNXR131969: unspecific monooxygenase

Reaction: N-hydroxy-MeIQx (MNXM107082) + NADP(+) (MNXM5) + H2O (WATER) = H(+) (MNXM1) + MeIQx (MNXM61314) + O2 (MNXM735438) + NADPH (MNXM738702)
Mass and charge balanced.
Compounds:
- N-hydroxy-MeIQx (MNXM107082; chebi:133915), C11H11N5O, charge 0, SMILES CC1=CN=C2C=CC3=C(N=C(NO)N3C)C2=N1
- NADP(+) (MNXM5; chebi:58349), C21H25N7O17P3, charge -3, SMILES NC(=O)C1=CC=C[N+]([C@@H]2O[C@H](COP(=O)([O-])OP(=O)([O-])OC[C@H]3O[C@@H](N4C=NC5=C4N=CN=C5N)[C@H](OP(=O)([O-])[O-])[C@@H]3O)[C@@H](O)[C@H]2O)=C1
- H2O (WATER; mnx:WATER), H2O, charge 0, SMILES [H]O[H]
- H(+) (MNXM1; mnx:PROTON), H, charge 1, SMILES [H+]
- MeIQx (MNXM61314; chebi:76604), C11H11N5, charge 0, SMILES CC1=CN=C2C=CC3=C(N=C(N)N3C)C2=N1
- O2 (MNXM735438; chebi:15379), O2, charge 0, SMILES O=O
- NADPH (MNXM738702; chebi:57783), C21H26N7O17P3, charge -4, SMILES NC(=O)C1=CN([C@@H]2O[C@H](COP(=O)([O-])OP(=O)([O-])OC[C@H]3O[C@@H](N4C=NC5=C4N=CN=C5N)[C@H](OP(=O)([O-])[O-])[C@@H]3O)[C@@H](O)[C@H]2O)C=CC1
EC numbers: 1.14.14.1 (unspecific monooxygenase)

The same reaction in each source database:
- SABIO-RK 13351: H+ + NADPH + O2 + 2-Amino-3,8-dimethylimidazo[4,5-f]quinoxaline = H2O + NADP+ + 2-Hydroxyamino-3,8-dimethylimidazo[4,5-f]quinoxaline
